FOXA2 (forkhead box A2)
Homo sapiens, TRRUST v2

Content: regulatory links found by sentence-based text mining and checked by hand

Activated targets (5):
- CDH1 (cadherin 1): PMID 20160041
- MMP7 (matrix metallopeptidase 7): PMID 22268124
- NR5A2 (nuclear receptor subfamily 5 group A member 2): PMID 11595170
- SOX14 (SRY-box transcription factor 14): PMID 20074681
- TPO (thyroid peroxidase): PMID 8602863

Repressed targets (4):
- ABCA1 (ATP binding cassette subfamily A member 1): PMID 24807696
- CFTR (CF transmembrane conductance regulator): PMID 24440874
- SERPINC1 (serpin family C member 1): PMID 8910619
- PAX6 (paired box 6): PMID 22911885

Targets, direction not stated (9):
- AGR2 (anterior gradient 2, protein disulphide isomerase family member): PMID 16222343
- APOA1 (apolipoprotein A1): PMID 7961760
- COL18A1 (collagen type XVIII alpha 1 chain): PMID 11093745
- GCG (glucagon): PMID 15828872
- GFER (growth factor, augmenter of liver regeneration): PMID 20382118
- NKX2-1 (NK2 homeobox 1): PMID 23358112
- SLCO1B3 (solute carrier organic anion transporter family member 1B3): PMID 16741617
- TCF7L2 (transcription factor 7 like 2): PMID 22951069
- TFF1 (trefoil factor 1): PMID 10073575
